Transport systems of one family in the Transporter Classification Database (Holins).

Putative holin, BlyA family , of 59 aas and 1 TMS.
  Example: Putative holin of Ruminococcus obeum [Firmicutes]
  Protein: D4LW32 - Holin, BlyA family - Ruminococcus obeum A2-162 - 1 TMS

Uncharacterized protein of 73 aas and 1 N-terminal TMS.
  Example: Uncharacterized protein of Ruminococcus bromii [Firmicutes]
  Protein: D4L5L5 - Putative uncharacterized protein - Ruminococcus bromii L2-63 - 1 TMS

Putative holin of 99 aas and 2 TMSs
  Example: Putative holin of Collinsella intestinalis [Actinobacteria]
  Protein: C4FBP7 - Putative uncharacterized protein - Collinsella intestinalis DSM 13280 - 2 TMS

Putative holin of 54 aas and 1 TMS
  Example: Putative holin of Johnsonella ignava [Firmicute]
  Protein: G5GIE0 - Putative uncharacterized protein - Johnsonella ignava ATCC 51276 - 1 TMS

Flp pilin component
  Example: Flp pilin compenent of Cupriavidus taiwanensis [Proteobacteria]
  Protein: B3R344 - Flp pilin component - Cupriavidus taiwanensis (strain R1 / LMG 19424) - 1 TMS

Flp/Fap pilin component
  Example: Pilin compenent of Anaeromyxobacter dehalogenans [δ-Proteobacteria]
  Protein: B8JFG0 - Flp/Fap pilin component - Anaeromyxobacter dehalogenans (strain 2CP-1 / ATCC BAA-258) - 1 TMS

Together, these records describe The Flp/Fap Pilin Putative Holin (FFPP-Hol) Family (TC 1.E.52).